Altered Bone Cell Homeostasis leads to Increase, Bone Remodeling
Key event relationship 2844, AOP-Wiki
Upstream event: Altered Bone Cell Homeostasis
Downstream event: Increase, Bone Remodeling

Taxa (evidence): human (low), mouse (high), rat (high)
Life stages: Adult (high), Juvenile (moderate)
Sex: Male (high), Female (moderate), Unspecific (low)

Part of:
- Deposition of energy leading to occurrence of bone loss (AOP 482)

Description:
The bone microenvironment is defined as a complex structural and biological system containing mesenchymal cells from different lineages; bone resident cells, such as osteoclasts, osteoblasts, and osteocytes; and the bone extracellular matrix. For bone structure to remain at a homeostatic level, osteoclasts and osteoblasts must act in unison so that bone resorption does not outpace bone formation, and vice versa. Osteoblasts differentiate from mesenchymal stem cells (MSCs) into pre-osteoblasts, then pre-osteoblasts migrate to the site of bone resorption where they become fully functioning osteoblasts capable of depositing new bone matrix (Donaubauer et al., 2020). Osteoclasts originate from hematopoietic stem cells (HSCs) in the bone marrow and their differentiation into pre-osteoclasts is stimulated by the release of cytokines by osteocytes, osteoblasts, and immune cells (Donauabauer et al., 2020). Imbalances in the regulation of osteoblast and osteoclast differentiation and proliferation results in altered bone cell homeostasis and consequent disruption to bone remodeling (Chatziravdeli et al., 2019; Donaubauer et al., 2020; Smith, 2020a; Smith, 2020b; Tian et al., 2017).
Altered bone cell homeostasis can be defined by an increase in osteoclast number and activity and a decrease in osteoblast number and activity, resulting in an imbalance in bone formation and resorption. Altered cell processes can increase osteoclast activity and decrease osteoblast activity and the production of the organic and inorganic components of the bone matrix. As a result of altered bone cell homeostasis, bone remodeling processes may be impacted. Each remodeling event, known as a basic multicellular unit (BMU), consists of osteoclasts, bone resorption cells, osteoblasts, and bone-forming cells (Raggatt & Partridge; Slyfield et al., 2012, Frost, 1966). The BMU activity can be assessed by examining parameters of dynamic bone histomorphometry. The structural model index (SMI) of bone tissue, which measures the proportion of rods and plates in trabecular bone, also serves as an important marker of bone structural changes (Shahnazari et al., 2012). A disruption in the activity of bone remodeling cells, such as bone MSCs, osteoblasts and osteoclasts, leads to dysfunction of bone cells and downstream altered bone remodeling (Wright et al., 2015; Zhang et al., 2018). The strict regulation of differentiation pathways that define osteoblast/osteoclastogenesis is essential for the maintenance of osteogenic balance and functioning of bone cells to bone remodeling.

Evidence collection:
The strategy for collating the evidence on radiation stressors to support the relationship is described in Kozbenko et al 2022. Briefly, a scoping review methodology was used to prioritize studies based on a population, exposure, outcome, endpoint statement.

Weight of evidence:
Overall weight of evidence: Moderate

Biological plausibility:
The biological basis for linking the loss of homeostasis among bone cells to bone remodeling is well-supported by literature, as illustrated by multiple review articles on the subject. (Bartell et al., 2014; Donaubauer et al., 2020; Manolagas et al., 2007; Maeda et al., 2019; Tahimic and Globus, 2017; Tian et al., 2017).
Under normal conditions, osteoblasts make new bone by secreting collagen and proteoglycans, which make up the unmineralized organic bone matrix, and hydroxyapatite crystals, which form the mineralized, inorganic component. As osteoblasts are responsible for bone formation and mineralization, a reduction in osteoblast numbers has been shown to decrease bone formation rate and mineral apposition rate, which are important measures of bone remodeling (Bikle and Halloran, 1999; Donaubauer et al., 2020; Morey-Holton and Arnaud, 1991).
Disrupted bone cell function includes activation of osteoclasts by upregulation of HSC differentiation, resulting in promotion of bone resorption (Donaubauer et al., 2020). The osteoclast-specific gene, tartrate-resistant acid phosphatase (TRAP)-5b, is expressed during osteoclastogenesis and is commonly used as a marker of osteoclast activity due to its role in osteoclast function (Donaubauer et al. 2020; Willey et al., 2011; Smith, 2020b). Osteoclasts break down the bone matrix by attaching to the surface of the bone, forming a sealed resorption pit, and secreting hydrochloric acid to dissolve hydroxyapatite crystals, as well as proteases such Cathepsin K (CTSK) and matrix metalloproteinases (MMP9 and MMP14) to degrade matrix proteins (Smith, 2020b; Stavnichuk et al., 2020). The removal and resorption of organic matrix derivatives and mineral components, such as calcium and phosphorus, from the bone surface results in increased demineralization and resorption of bone matrix. (Bikle and Halloran, 1999; Morey-Holton and Arnaud, 1991). High levels of osteoclasts in the bone microenvironment results in increased bone resorption rate and decreased bone formation rate (BFR) and mineral apposition rate (MAR) (Donaubauer et al., 2020; Smith, 2020a; Willey et al., 2011; Xiao et al., 2016). Review papers on bone remodeling during spaceflight cite numerous studies indicating that a loss of homeostasis in bone cells towards resorption is a factor leading to impaired bone remodeling (Bikle and Halloran, 1999; Morey-Holton and Arnaud, 1991).

Empirical evidence:
The empirical data relevant to this KER provides strong support for the linkage between altered bone cell homeostasis and bone remodeling. The majority of the evidence supporting this relationship is derived from studies examining the effect of microgravity and radiation, on the skeletal system. Both stressors induce a dose- and time-dependent loss of homeostasis in bone cells towards disrupted bone remodeling (Chandra et al., 2017; Chandra et al., 2014; Hui et al., 2014; Lloyd et al., 2015; Matsumoto et al. 1998; Shahnazari et al., 2012; Wright et al. 2015; Wronski et al., 1987).
Incidence Concordance
There is moderate support in current literature for an incidence concordance relationship between altered bone cell homeostasis and disrupted bone remodeling. Seven of the primary research studies used to support this AOP demonstrated an average change to endpoints of altered bone cell homeostasis that was greater or equal to that of bone remodeling (Chandra et al., 2017; Wright et al., 2015; Yang et al., 2020; Lloyd et al., 2015; Shahnazari et al., 2012; Dehority et al., 1999; Wronski et al., 1987).
Dose Concordance
The evidence for a dose-dependent relation between altered bone cell homeostasis and bone remodeling is moderate. Studies on the effects of space-related stressors such as ionizing radiation and microgravity on bone development have found that these stressors produce significant changes in bone cell function, which are linked to subsequent bone remodeling. Microgravity exposure, whether through simulated methods like hindlimb unloading and tail suspension or authentic means like spaceflight, resulted in significant reductions in bone formation markers. Examples include a 40-50% reduction in osteocalcin (OCN) and significant increases in bone resorption markers, such as a 3-4-fold increase in TRAP-5b (Yang et al., 2020; Lloyd et al., 2015; Yotsumoto, Takeoka, and Yokoyama, 2010). Microgravity also has been shown to result in significant dose dependent changes in bone remodeling markers such as MS, MAR, and BFR. Studies on mice and rats exposed to microgravity for 1-5 weeks found dramatic reductions in bone remodeling parameters compared to control or baseline values, ranging from 33-80% for BFR, 23-75% for MAR, and 29% for mineralizing surface (MS/BS). (Dehority et al., 1999; Iwaniec et al., 2005; Lloyd et al., 2015; Matsumoto et al. 1998; Shahnazari et al., 2012; Wronski et al., 1987; Yang et al., 2020; Yotsumoto, Takeoka, and Yokoyama, 2010).
Studies that use ionizing radiation provide the best support for dose-dependence, as they support the relationship at a range of radiation doses. Studies that examined the effects of low doses (≤2 Gy) of low linear energy transfer (LET) radiation (X-rays and protons) on mice found that there was a dose-dependent relationship between osteoblast and osteoclast markers and bone remodeling markers. 2 Gy of low LET radiation resulted in a significant linear decrease in levels of osteoblast markers, such as OCN by 52% and ALP by 75%, and increased levels of osteoclast markers, such as osteoclast number by 44% and TRAP-5b levels by 14%. As a result, bone remodeling factors, such as BFR and MS/BS, were decreased after exposure to 2 Gy (Bandstra et al., 2008; Wright et al., 2015). Studies with higher doses (>8 Gy) of low LET radiation have shown the similar linear relationship; however, the changes to markers of osteoblasts, osteoclasts, and bone remodeling were more significant (Chandra et al., 2017; Chandra et al., 2014; Hui et al., 2014).
Time Concordance
There is limited evidence for a time-dependent link between altered bone cell homeostasis and bone remodeling in the existing literature. Few research articles examined the long-term consequences of microgravity or ionizing radiation-induced loses in bone cell homeostasis on bone remodeling (Dehority et al., 1999; Hui et al., 2014; Shahnazari et al., 2012). Hui et al. (2014) irradiated mice with 16 Gy and found C-terminal telopeptide (CTX), a marker of osteoclast activity, to increase 3 days post-irradiation, while MAR was measured increased 12 to 29 days post-irradiation. Shahnazari et al. (2012) showed that hindlimb unloading for 2 and 4 weeks increased TRAP-positive osteoclasts after 1 week, while decreasing the BFR/BS in DBA/2 mice. Similarly, Dehority et al. (1999) found that osteoblast surface decreased starting at 1 week of microgravity, while BFR was decreased when measured over 0-2 weeks of microgravity. Mice exposed to 0.5, and 1 Gy of X- radiation showed a significant decrease in osteoblast colony numbers and significant increase in osteoclasts when compared to controls 3 days post-irradiation. In the same time frame, the mice also showed a significantly decreased BFR (Lima et al., 2017).
Essentiality
No study was found that blocked bone cell homeostasis following a stressor and observed the resulting effects on bone remodeling.

Uncertainties and inconsistencies:
None identified

Known modulating factors:
Modulating Factors | Details | Effects on the KER | References
Drug | Sclerostin (Wnt antagonist) suppression | Sclerostin, a Wnt antagonist, expression in adults is primarily restricted to osteocytes. The suppression of sclerostin was examined using Scl-Ab. Scl-Ab was found to completely reverse the effects of radiation on bone tissue. Scl-Ab injections not only blocked any structural deterioration, but also increased bone mass and improved bone quality in the radiated area to the same levels as in a non-radiated area with Scl-Ab treatment. | Chandra et al., 2017
Drug | Parathyroid hormone (PTH)1-34 | Rats were given daily injections of human recombinant PTH (PTH1-34) to avoid the effects of ionizing radiation after being exposed to 16 Gy of X-rays. Compared to the irradiated group, rats treated with PTH1-34 had a 70.6% decrease in apoptotic osteoblasts (from 34 percent to 10 percent) and a 53% decrease in apoptosis in osteocytes. | Chandra et al., 2014
Age | Old age | Lower estrogen at old age is thought to contribute to higher osteoclast activity and increased bone resorption. | Pacheco and Stock, 2013

Quantitative understanding:
The following are a few examples of quantitative understanding of the relationship. All reported findings are statistically significant at various alpha levels as listed in the original sources.

Response-response relationship:
Dose/Incidence Concordance
Reference | Experiment Description | Result
Chandra et al., 2017 | In vivo. An experiment was conducted on male C57BL/6 mice (8–10 weeks old) exposed to 8 Gy X-ray radiation at a rate of 1.65 Gy/min to analyze suppression of Sclerostin on irradiated bones. Osteoblast number over bone surface (Ob.N/BS), and structural model index (SMI) (bone remodeling markers) were measured. | The group without the sclerostin with a monoclonal antibody (Scl-Ab) injections experienced a 52% decrease in osteoblast number, and 26% increase in SMI.
Chandra et al., 2014 | In vivo. 3-month-old female rats were irradiated with 16 Gy of X-rays, fractionated into two 8 Gy doses at a rate of 1.65 Gy/min. To analyze the effects of ionizing radiation-induced bone remodeling, histometric measurements of Ob.N/BS and osteoclast number over bone surface (Oc.N/BS) and BFR, MAR, and SMI (bone remodeling markers) were measured. | Ob.N/BS and Oc.N/BS was 75% and 50% lower in the irradiated group compared to the non-irradiated group, respectively. Ionizing radiation exposure also resulted in a ~100% decrease in both BFR and MAR, as well as a ~20% increase in SMI, at 28 days post-irradiation relative to non-irradiated controls.
Hui et al., 2014 | In vivo. 20-week-old adult female mice were exposed to a single 16 Gy dose of X-rays. CTX (osteoclast marker), OCN (osteoblast marker) and MAR (bone remodeling marker) of the distal femurs of irradiated mice were measured. | Compared to the non-irradiated controls, CTX levels increased 38.2% by 3 days after radiation and OCN levels increased by 18.3% by 30 days after radiation. Mice experiencing a 16% decrease per day in MAR by 12-29 days post irradiation.
Wright et al., 2015 | In vivo. The right hindlimbs of 20-week-old male C57BL/6 mice were irradiated with 2 Gy of X-rays at a rate of 1.6 Gy/min. Ob.N/BS and Oc.N/BS were measured to assess altered bone cell homeostasis and osteoid volume (OV/BV), osteoid surface (OS/BS), BFR, and MS/BS were measured to assess bone remodeling. | Compared to the control group, and contralateral group, bone marrow adiposity was increased in the irradiated group. Mineralized bone surface decreased in the irradiated group and unmineralized osteoid surface area was increased. Irradiation led to 46% increase in Oc.N/BS, a (n.s.) 15% increase in Ob.N/BS, a 33% decrease in BFR and a 20% decrease in MS/BS. In irradiated femurs OV/BV and OS/BS were increased compared to controls.
Yang et al., 2020 | In vivo. Male 14-week-old transgenic mice were unloaded using tail suspension. The tibia of wildtype and transgenic mice were scanned at 28 days after un-loading. Bone cell markers including ALP activity, OCN, and TRAP-5b levels and bone remodeling markers such as MAR, BFR, and MS/BS were measured. | Analysis showed a 50% decrease in ALP activity, 47.5% decrease in OCN activity, and 4-fold increase in TRAP-5b by day 7. This was accompanied by a 23% decrease in MAR, a 33% decrease in BFR, and a 50% decrease in MS/BS under microgravity relative to control.
Lloyd et al., 2015 | In vivo. 77-day-old female C57BL/6J mice were exposed to 12 days of microgravity conditions during spaceflight. Histological measurements were taken from the femur and proximal tibiae of the mice to study the effects of microgravity. These measurements consisted of indicators of bone cell function such as TRAP-5b and OCN and bone remodeling markers including MS/BS, MAR, BFR, and SMI | OCN was decreased by 40% in control groups and by nearly 50% in the spaceflight group. TRAP-5b levels were unchanged in the control group and were increased by 200% in the spaceflight group. There was a 33% decrease in periosteal BFR, a 32% decrease in periosteal MS/BS, and a 40% decrease in periosteal MAR. There was also a 40% decrease in endocortical BFR, a 29% decrease in endocortical MS/BS, and a 33% decrease in endocortical MAR. Lastly, there was a 50% decrease in trabecular BFR and a 6% increase in SMI.
Shahnazari et al., 2012 | In vivo. 6-month-old adult male C57BL/6 and DBA/2 mice underwent hindlimb unloading for 1, 2, and 4 weeks to simulate the effects of microgravity. Measurements of calcified nodules and histological parameters were taken from cultured bone marrow cells and murine femurs, respectively. Levels of TRAP-positive cells (osteoclast marker) and BFR, MAR, MS/BS, and SMI (bone remodeling markers) were analyzed. | Compared to normally loaded controls, TRAP-positive osteoclasts increased by ~3.5-fold by week 1 of unloading and became non-significant after a week. By 1 week of unloading, there was a 70% and 60% decrease in calcified nodules in C57BL/6 and DBA/2 mice, respectively. While there was no significant change to BFR/BS in C57BL/6 mice, there was a ~33% decrease in DBA/2 mice at 2 weeks post-exposure. After 2 and 4 weeks, DBA/2 mice experienced significant decreases in MS/BS and MAR. SMI did not significantly change following unloading in either model.
Yotsumoto, Takeoka, and Yokoyama, 2010 | In vivo. Eight-week-old male mice were tail-suspended. Deoxypyridinoline (DPD, osteoclast marker) and MAR, and BFR (bone remodeling markers) were measured to determine the effects of microgravity on bone remodeling. | Tail suspension resulted in a 50% decrease in OCN and 25% increase in DPD. This was accompanied by a 75% decrease in MAR and a 50% decrease in BFR under tail suspension.
Dehority et al., 1999 | In vivo. Fifty-six 6-month-old virgin male Sprague-Dawley rats were unloaded using the hindlimb elevation model for 5 weeks. Osteoblast surface, BFR, and MAR (bone remodeling markers) levels were measured. | After 1 week of unloading, there was a 62.5% decrease in osteoblast surface, accompanied by an 80% decrease in BFR at the tibiofibular junction and a 33% decrease in MAR in the tibia after 2 weeks of unloading.
Matsumoto et al., 1998 | In vivo. 6-week-old juvenile male rats underwent tail suspension for 14 days to simulate microgravity conditions. Histological measurements including osteoclast number, osteoblast surface and bone remodeling marker, MAR, of the femur and tibiae were measured. | Osteoclast number was 30% higher after tail suspension relative to controls at the same time point. Osteoblast surface was ~28% lower after tail suspension relative to controls. Tail suspension also resulted in a 48% decrease in periosteal MAR in the femur compared to baseline levels.
Wronski et al., 1987 | In vivo. 84-day-old adult male, five large and six small, rats were exposed to microgravity conditions for 7 days during spaceflight. Osteoblast and osteoclast surface were measured along with BFR to assess altered bone cell homeostasis and bone remodeling, respectively. | Osteoclast surface increased 22% and osteoblast surface decreased 51% in large rats after spaceflight relative to controls. This was associated with a 34% decrease in BFR compared to the ground controls.
Bandstra et al., 2008 | In vivo. 58-day-old, female, juvenile, C57BL/6J mice were exposed to whole-body irradiation with 0.5, 1, and 2 Gy of 250 MeV protons at a rate of 0.7 Gy/min. Histological measurements, including TRAP-5b, OCN (osteoclast markers) and periosteal BFR (Ps.BFR) and endosteal BFR (Ec.BFR) (bone remodeling marker) were measured. | All IR-induced changes to serum OCN and TRAP levels, along with BFR were non-significant compared to the control. TRAP-5b levels decreased in the 0.5 and 1 Gy group by 6% and 10%, respectively, and increased in the 2 Gy group by 2%. OCN levels were the same in the 1 Gy group and decreased in the 0.5 Gy and 2 Gy groups by 4%, and 18%, respectively. Ps.BFR increased by 5% and 14% after 0.5 and 1 Gy radiation, respectively; however, it remained unchanged post-2 Gy exposure. Ec.BFR decrease by 19%, 27%, and 21% after 0.5, 1, and 2 Gy, respectively.
Iwaniec et al., 2005 | In vivo. 70-day-old female C56BL/6 F1 and DBA/2 mice underwent 1 week of hindlimb unloading to simulate microgravity conditions. Histological measurements were taken from the distal femur to study the effects of microgravity-induced bone remodeling. These measurements include BFR, an indicator of bone remodeling, and osteoblast and osteoclast surface, indicators of altered bone cell homeostasis. | Osteoclast surface was increased by 48% and osteoblast surface was decreased by 17% after hindlimb unloading. unloading. This was associated with a 43% decrease in BFR in wild type mice compared to control groups.

Time scale:
Time Concordance
Reference | Experiment Description | Result
Shahnazari et al., 2012 | In vivo. 6-month-old adult male C57BL/6 and DBA/2 mice underwent hindlimb unloading for 1, 2, and 4 weeks to simulate the effects of microgravity. Measurements of calcified nodules and histological parameters were taken from cultured bone marrow cells and murine femurs, respectively. Levels of TRAP-positive cells (osteoblast marker) and BFR, MAR, and MS (bone remodeling markers) were analyzed. | Compared to normally loaded controls, TRAP-positive osteoclasts increased by ~3.5-fold at week 1 of unloading but became non-significant after a week. Calcified nodule formation in both unloaded mouse models decreased significantly at all time points but progressively recovered from 1 to 4 weeks. C57BL/6 and DBA/2 mice saw maximum decreases of ~69% and ~61%, respectively, at 1 week of unloading. DBA/2 mice only experienced a significant decrease in BFR/BS at 2 weeks. BFR/BS in C57BL/6 mice did not change significantly at any time point. MS/BS and MAR both showed significant decreases in DBA/2 mice at 2 and 4 weeks.
Dehority et al., 1999 | In vivo. Fifty-six 6-month-old male Sprague-Dawley rats were unloaded using the hindlimb elevation model for 5 weeks. Osteoblast surface (osteogenesis indicator), BFR, and MAR (bone remodeling markers) levels were measured. | Initial decrease in osteoblast surface at week 1 followed by a slight recovery at week 3 in unloaded rats; controls remained constant. At week 5 control rats showed a decrease in osteoblast surface and unloaded rats decreased to week 1 levels. BFR showed maximal decrease at week 2 of unloading and remained constant until week 4.
Hui et al., 2014 | In vivo. 20-week-old adult female mice were exposed to a single 16 Gy dose of X-rays. CTX (osteoclast marker), OCN (osteoblast marker) and MAR (bone remodeling marker) of the distal femurs of irradiated mice were measured. | Compared to non-irradiated controls, CTX levels increased by 38.2% by 3 days after radiation. Irradiation resulted in the mice experiencing a 16% decrease per day in MAR by 12-29 days post irradiation.
Lima et al., 2017 | In vivo, 4-month-old female BALB/cBYJ mice were administered 0, 0.17, 0.5, and 1 Gy of X-rays. Osteoclast numbers were measured using a tartrate-resistant acid phosphatase (TRAP+) staining kit. Marrow aspirate was used to determine osteoblast colony-forming unit. Histomorphometry analysis and fluorochrome labeling was used to measure BFR. | 3 days following radiation exposure, there was a significant increase in osteoclasts when compared to the control group. Osteoblast colony numbers were significantly decreased in the 0.5 Gy and the 1 Gy irradiated groups when compared to the control group 3 days post exposure. 1 Gy and 0.5 Gy of radiation also significantly decreased BFR 3 days post-irradiation.

Feedback loops:
Not Identified

Taxonomic applicability:
Considerable evidence is available in mice and rats. The relationship has been demonstrated in vivo for both males and females, with more available evidence for males. In vivo evidence is derived from adolescents and adult models, with considerable evidence for adults.

References:
Bandstra, E. R. et al. (2008), "Long-term dose response of trabecular bone in mice to proton radiation", Radiation Research, Vol. 169/6, BioOne, https://doi.org/10.1667/RR1310.1.
Bartell, S. M., et al. (2014), “ FoxO proteins restrain osteoclastogenesis and bone resorption by attenuating H2O2 accumulation”, Nature communications, Vol. 5. Nature, https://doi.org/10.1038/ncomms4773
Bikle, D. D. and B. P. Halloran. (1999), "The response of bone to unloading", Journal of Bone and Mineral Metabolism, Vol. 17/4, Nature, https://doi.org/10.1007/s007740050090.
Chandra, A. et al. (2017), "Suppression of Sclerostin Alleviates Radiation-Induced Bone Loss by Protecting Bone-Forming Cells and Their Progenitors Through Distinct Mechanisms", Journal of Bone and Mineral Research, Vol. 32/2, Wiley, https://doi.org/10.1002/jbmr.2996.
Chandra, A. et al. (2014), "PTH1-34 Alleviates Radiotherapy-induced Local Bone Loss by Improving Osteoblast and Osteocyte Survival", Bone, Vol. 67/1, Elsevier, Amsterdam, https://doi.org/10.1016/j.bone.2014.06.030.PTH1-34
Chatziravdeli, V., G. N. Katsaras and G. I. Lambrou. (2019), "Gene Expression in Osteoblasts and Osteoclasts Under Microgravity Conditions: A Systematic Review", Current Genomics, Vol. 20/3, Bentham Science Publishers, https://doi.org/10.2174/1389202920666190422142053.
Dehority, W. et al. (1999), "Bone and hormonal changes induced by skeletal unloading in the mature male rat", American Journal of Physiology - Endocrinology and Metabolism, Vol. 276/1, American Physiological Society, https://doi.org/10.1152/ajpendo.1999.276.1.e62.
Donaubauer, A. J. et al. (2020), "The influence of radiation on bone and bone cells—differential effects on osteoclasts and osteoblasts", International Journal of Molecular Sciences, Vol. 21/17, MDPI, Basel, https://doi.org/10.3390/ijms21176377.
Frost H. M. (1966), “Bone dynamics in metabolic bone disease” The Journal of bone and joint surgery. American volume, 48(6), 1192–1203.
Hui, S. K. et al. (2014), "The Influence of Therapeutic Radiation on the Patterns of Bone Remodeling in Ovary-Intact and Ovariectomized Mice", Calcified Tissue International, Vol. 23/1, Nature, https://doi.org/10.1007/s00223-012-9688-0
Iwaniec, U. T. et al. (2005), "Effects of disrupted β1-integrin function on the skeletal response to short-term hindlimb unloading in mice", Journal of Applied Physiology, Vol. 98/2, American Physiological Society, https://doi.org/10.1152/japplphysiol.00689.2004.
Kozbenko, T. et al. (2022), “Deploying elements of scoping review methods for adverse outcome pathway development: a space travel case example”, International Journal of Radiation Biology, Vol. 98/12, https://doi.org/10.1080/09553002.2022.2110306
Lima, F. et al. (2017). Exposure to Low-Dose X-Ray Radiation Alters Bone Progenitor Cells and Bone Microarchitecture. Radiation Research, 188(4.1), 433–442. http://www.jstor.org/stable/26428489
Lloyd, S. A. et al. (2015), "Osteoprotegerin is an effective countermeasure for spaceflight-induced bone loss in mice", Bone, Vol. 81, Elsevier, Amsterdam, https://doi.org/10.1016/j.bone.2015.08.021.
Matsumoto, T. et al. (1998), "Effect of mechanical unloading and reloading on periosteal bone formation and gene expression in tail-suspended rapidly growing rats", Bone, Vol. 22/5, Elsevier, Amsterdam, https://doi.org/10.1016/S8756-3282(98)00018-0.
Morey-Holton, E. and S. B. Arnaud. (1991), "NASA Technical Memorandum 103890".
Pacheco, R. and H. Stock. (2013), "Effects of Radiation on Bone", Current Osteoporosis Reports, Vol. 11/4, Nature, https://doi.org/10.1007/s11914-013-0174-z
Raggatt, L. J., and Partridge, N. C. (2010), “Cellular and Molecular Mechanisms of Bone Remodeling”, Journal of Biological Chemistry, Vol. 285/33, Elsevier, Amsterdam, https://doi.org/10.1074/jbc.R109.041087
Shahnazari, M. et al. (2012), "Simulated spaceflight produces a rapid and sustained loss of osteoprogenitors and an acute but transitory rise of osteoclast precursors in two genetic strains of mice", American Journal of Physiology - Endocrinology and Metabolism, Vol. 303/11, American Physiological Society, https://doi.org/10.1152/ajpendo.00330.2012.
Slyfield, C. R., et al. (2012), “Three-dimensional dynamic bone histomorphometry”, Journal of bone and mineral research, Vol. 27/2, Wiley, https://doi.org/10.1002/jbmr.553.
Smith, J.K. (2020a), “Microgravity, Bone Homeostasis, and Insulin-Like Growth Factor-1”, Applied Sciences, Vol. 10/13, MDPI, Basel, https://doi.org/10.3390/app10134433
Smith, J.K. (2020b), “Osteoclasts and Microgravity”, Life, Vol. 10/9, MDPI, Basel, https://doi.org/10.3390/life10090207.
Stavnichuk, M., et al. (2020), “A systematic review and meta-analysis of bone loss in space travelers”, NPJ microgravity, Vol. 6, Nature, https://doi.org/10.1038/s41526-020-0103-2.
Tahimic, C. G. T. and R. K. Globus. (2017), "Redox signaling and its impact on skeletal and vascular responses to spaceflight", International Journal of Molecular Sciences, Vol. 18/10, MDPI, Basel, https://doi.org/10.3390/ijms18102153.
Tian, Y. et al. (2017), "The Impact of Oxidative Stress on the Bone System in Response to the Space Special Environment", International Journal of Molecular Sciences, Vol. 18/10, MDPI, Basel, https://doi.org/10.3390/ijms18102132.
Willey, J. S. et al. (2011), "Ionizing Radiation and Bone Loss: Space Exploration and Clinical Therapy Applications", Clinical Reviews in Bone and Mineral Metabolism, Vol. 9, Nature, https://doi.org/10.1007/s12018-011-9092-8
Wright, L. E. et al. (2015), "Single-Limb Irradiation Induces Local and Systemic Bone Loss in a Murine Model", Journal of Bone and Mineral Research, Vol. 30/7, Wiley, https://doi.org/10.1002/jbmr.2458.
Wronski, T. J. et al. (1987), "Histomorphometric analysis of rat skeleton following spaceflight", American Journal of Physiology - Regulatory Integrative and Comparative Physiology, Vol. 252/2, https://doi.org/10.1152/ajpregu.1987.252.2.r252.
Xiao, W. et al. (2016), "Bone Remodeling under Pathological Conditions", Frontiers of Oral Biology, Vol. 18/April 2016, https://doi.org/10.1159/000351896.
Yang, J. et al. (2020), "Blocking Glucocorticoid Signaling in Osteoblasts and Osteocytes Prevents Mechanical Unloading-Induced Cortical Bone Loss", Bone, Elsevier, Amsterdam, https://doi.org/10.1016/j.bone.2019.115108.
Yotsumoto, N., M. Takeoka and M. Yokoyama. (2010), "Tail-suspended mice lacking calponin H1 experience decreased bone loss.", The Tohoku journal of experimental medicine, Vol. 221/3, Tohoku University Medical Press, Tohoku, https://doi.org/10.1620/tjem.221.221.
Zhang, J., et al. (2018), “Therapeutic ionizing radiation induced bone loss: a review of in vivo and in vitro findings”, Connective tissue research, Vol. 59/6, Informa, London, https://doi.org/10.1080/03008207.2018.1439482